# Enolase (gene ENO, UniProt A7H0M5, HMDBP13252); also called 2-phospho-D-glycerate hydro-lyase, 2-phosphoglycerate dehydratase

Organism: Campylobacter curvus 525.92
EC: 4.2.1.11
Specific function: Catalyzes the reversible conversion of 2-phosphoglycerate into phosphoenolpyruvate. It is essential for the degradation of carbohydrates via glycolysis.
Domains: Enolase_C (PF00113), Enolase_N (PF03952)

## Pathways
Biosynthesis of amino acids (map01230); Biosynthesis of secondary metabolites (map01110); Carbon metabolism (map01200); glycolysis; Glycolysis / Gluconeogenesis (map00010); Methane metabolism (map00680); Microbial metabolism in diverse environments (map01120); RNA degradation (map03018)

## Gene Ontology
Biological process: glycolysis
Cellular component: extracellular region; phosphopyruvate hydratase complex; cell surface
Molecular function: phosphopyruvate hydratase activity; magnesium ion binding